PMID:36836771 rat Atp1b4 Rnor
Organism: Rattus norvegicus
Type: Gene Ontology causal activity model

Activities:
1. activity of Atp1b4 [PMID 36836771]
   part of: positive regulation of transcription by RNA polymerase II (input Myod1) [PMID 36836771]

2. activity of Atp1b4 [PMID 36836771]
   part of: positive regulation of chromatin organization [PMID 36836771]

3. activity of Atp1b4 [PMID 36836771]
   part of: positive regulation of skeletal muscle tissue development [PMID 36836771]

4. transcription coactivator activity, enabled by Atp1b4 [PMID 36836771]

5. chromatin binding, enabled by Atp1b4 [PMID 36836771]
Other statements:
- Atp1b4 (active in chromatin) [PMID 36836771]
- Atp1b4 (active in nucleus) [PMID 36836771]

Gene products: Atp1b4, Myod1